Dynamic Modelling of DNA Repair Pathway at the Molecular Level: A New Perspective
Dynamic Modelling of DNA Repair Pathway at the Molecular Level: A New Perspective. Paola Lecca, et al. Front Mol Biosci. 2022;9:878148. PMC9513183, F1

The signalling of a DSB is initiated via the binding of the MRN complex which initiates resection. During HR, the ends of the double-strand break (DSB) are resected by nucleases, exposing single-strand DNA (ssDNA) that becomes bound by RPA. The mediator protein, BRCA2 initiates the loading of RAD51 onto ssDNA, helping to displace RPA. RAD51 oligomerizes, forms a nucleoprotein filament, and then searches for the homologous DNA sequence on the intact chromosome. RAD51 filament invades the intact dsDNA and forms a D-loop structure. It is further processed by DNA polymerases, chromatin remodelers (RAD54), nucleases, and ligases to restore it back to its original sequences. (Adapted from ().

Text mining of the figure suggests these Homo sapiens genes: RAD51
